# CD74+CXCR4
Organism: Homo sapiens
Identifier: complex of P04233_P61073

Regulation collected from pathway and interaction resources:
MIF (Macrophage migration inhibitory factor) acts on CD74+CXCR4 [CellChatDB, Cellinker; PMID 24760155, 29637711]

Intercellular roles and location: adhesion, cell adhesion, cell surface, extracellular, intracellular, plasma membrane, receptor, transmembrane